Curated chemical-gene interactions, Comparative Toxicogenomics Database
Organism: Bos taurus

The compound binds to protein:
- DRD1 (PMID 15237387)

Compound: SCH 23390 (MeSH C534628)
